Usf2 (MGI:MGI:99961)
Organism: Mus musculus
Type: Gene Ontology causal activity model

Annotated activities:
- Usf2 has DNA binding [PMID 7523363]
- Usf2 acts causally upstream of or within positive regulation of DNA-templated transcription [PMID 15466854]
- Usf2 acts causally upstream of or within lactation [PMID 12907752]
- Usf2 acts causally upstream of or within regulation of transcription by RNA polymerase II [PMID 7523363]
Other statements:
- Usf2 (located in nucleus (part of macrophage)) [PMID 15661922]
- Usf2 (located in nucleus (part of mammary gland epithelium)) [PMID 12907752]